Target: ZMPSTE24
Organism: Homo sapiens
Identifier: O75844
Protein name: CAAX prenyl protease 1 homolog

Regulation collected from pathway and interaction resources:
- FOXP3 (Forkhead box protein P3) regulates transcription of ZMPSTE24 [HTRIdb; PMID 20554955]
- hsa-miR-141-3p targets the mRNA of ZMPSTE24 [miRTarBase; PMID 24101728]
- Binding partners, no direction known: LMNA [DIP, HINT; PMID 23539603]

Intercellular roles and location: intracellular, transmembrane